wnt9a (ZFIN:ZDB-GENE-060825-97)
Organism: Danio rerio
Type: Gene Ontology causal activity model

Annotated activities:
- wnt9a acts causally upstream of or within cartilage morphogenesis [PMID 27908786]
- wnt9a acts causally upstream of or within ossification [PMID 27908786]
- wnt9a acts causally upstream of or within cartilage development [PMID 21093584]
- wnt9a acts causally upstream of or within pharyngeal system development [PMID 21093584]
- wnt9a acts causally upstream of or within embryonic cranial skeleton morphogenesis [PMID 21093584]
- wnt9a acts causally upstream of or within embryonic neurocranium morphogenesis [PMID 23154410]
- wnt9a acts causally upstream of or within endochondral ossification [PMID 27908786]
- wnt9a acts causally upstream of or within hematopoietic stem cell differentiation [PMID 27806298]